Type: protein
Organism: Homo sapiens

Targets:
1. [this protein] up-regulates the activity of RAC1 (indirect). PMID 23151663
2. [this protein] up-regulates the activity of RHOA by binding. PMID 19365405

Regulator: DAAM1
Identifier: Q9Y4D1
Protein name: Disheveled-associated activator of morphogenesis 1